Pathway: acetyl-CoA biosynthesis
Organism: Desulforamulus reducens (strain ATCC BAA-1160 / DSM 100696 / MI-1) (Desulfotomaculum reducens)

Class: Metabolic intermediate biosynthesis

Sub-pathway: acetyl-CoA from acetate
Step 1 of 2: Acetate kinase, gene ackA (Dred_2094), UniProt A4J6A8, EC 2.7.2.1
  acetate + ATP = acetyl phosphate + ADP [RHEA:11352]
  Cofactors: Mg(2+), Mn(2+)
  Location: Cytoplasm
  Function: Catalyzes the formation of acetyl phosphate from acetate and ATP. Can also catalyze the reverse reaction.
  Evidence for the pathway: by sequence model
